Reaction: UDP-D-glucose + Apigenin <-> UDP + 7-O-beta-D-Glucosyl-5,7,4'-trihydroxyflavone (SABIO-RK)

Medicago truncatula: Hexosyltransferases (EC 2.4.1), UGT78G1 (A6XNC6). Source: A functional genomics approach to (iso)flavonoid glycosylation in the model legume Medicago truncatula (PMID 17437063).
  UDP-D-glucose + Apigenin => UDP + 7-O-beta-D-Glucosyl-5,7,4'-trihydroxyflavone